CHUK-ESR1-NCOA3 complex
Homo sapiens, CORUM

The authors showed that in estradiol-stimulated MCF7 cells, the association of both ER-alpha and AIB1/SRC-3 with IKK-alpha bound to the cyclin D1 promoter was markedly increased in an estrogen-dependent manner. Further siRNA experiments showed that IKK-alpha contributes to the estrogen-mediated phosphorylation of both ER-alpha and AIB1/SRC-3.

Synonyms: IKKA-ER-alpha-AIB1 complex
Functions: regulation of cell growth; DNA binding; regulation of DNA-templated transcription; protein phosphorylation; estrogen receptor signaling pathway; response to estradiol; cellular response to estrogen stimulus
Drugs: Using RT-PCR experiments with MCF-7 cells and COS-7 cells, it was shown that fulvestrant (ICI 182,780) inhibits cyclin D1 expression of the CHUK-ESR1-NCOA3 complex, whereas estradiol increases transcription activity (PMID: 15808510).
Cell line: MCF-7 cells
Purification: anti bait coimmunoprecipitation; chromatin immunoprecipitation assay
Reference: PMID 15808510

Subunits (3):
- NCOA3 (nuclear receptor coactivator 3): Nuclear receptor coactivator 3
- ESR1 (estrogen receptor 1): Estrogen receptor
- CHUK (component of inhibitor of nuclear factor kappa B kinase complex): Inhibitor of nuclear factor kappa-B kinase subunit alpha
